Pathway figure: Paeoniflorin Protects against ANIT-Induced Cholestatic Liver Injury in Rats via the Activation of SIRT1-FXR Signaling Pathway
Paper: Paeoniflorin Protects against ANIT-Induced Cholestatic Liver Injury in Rats via the Activation of SIRT1-FXR Signaling Pathway. Lisheng Chen, et al. Evid Based Complement Alternat Med. 2021;2021:8479868. PMC8429014, F7
Automatic matches of the figure's words to Homo sapiens gene names (unchecked): HMOX1, TLR4, TNF, IL18, IL1B

Caption: Schematic diagram of molecular biological mechanism of PF in the treatment of cholestatic liver injury.
